EC 2.4.1.209: cis-p-coumarate glucosyltransferase

Class: Transferases (EC 2.-.-.-) > Glycosyltransferases (EC 2.4.-.-) > Hexosyltransferases (EC 2.4.1.-)
Reaction catalysed:
- cis-4-coumarate + UDP-alpha-D-glucose = 4'-O-beta-D-glucosyl-cis-4-coumarate + UDP + H(+)
Rhea reactions: cis-4-coumarate + UDP-alpha-D-glucose = 4'-O-beta-D-glucosyl-cis-4-coumarate + UDP + H(+) (RHEA:13129)
Comments:
- cis-Caffeic acid also serves as a glucosyl acceptor with the enzyme from Sphagnum fallax kinggr.
- The corresponding trans-isomers are not substrates.
